MNXR194441: reaction in the MetaNetX namespace

Reaction: propyl butanoate (MNXM100448) + CoA (MNXM727276) = butanoyl-CoA (MNXM1104300) + 1-propanol (MNXM6396)
Mass and charge balanced.
Compounds:
- propyl butanoate (MNXM100448; chebi:89719), C7H14O2, charge 0, SMILES CCCOC(=O)CCC
- CoA (MNXM727276; chebi:57287), C21H32N7O16P3S, charge -4, SMILES CC(C)(COP(=O)([O-])OP(=O)([O-])OC[C@H]1O[C@@H](N2C=NC3=C2N=CN=C3N)[C@H](O)[C@@H]1OP(=O)([O-])[O-])[C@@H](O)C(=O)NCCC(=O)NCCS
- butanoyl-CoA (MNXM1104300; chebi:57371), C25H38N7O17P3S, charge -4, SMILES CCCC(=O)SCCNC(=O)CCNC(=O)[C@H](O)C(C)(C)COP(=O)([O-])OP(=O)([O-])OC[C@H]1O[C@@H](N2C=NC3=C2N=CN=C3N)[C@H](O)[C@@H]1OP(=O)([O-])[O-]
- 1-propanol (MNXM6396; chebi:28831), C3H8O, charge 0, SMILES CCCO

The same reaction in each source database:
- Rhea 65476: 1-propanol + butanoyl-CoA = propyl butanoate + CoA
